Organism: Homo sapiens

Regulation collected from pathway and interaction resources:
1. hsa-miR-31 targets the mRNA of [this gene product] [miRTarBase; PMID 35920180]

Intercellular roles and location: intracellular, receptor, transmembrane, transmembrane predicted

Target: NAT8L
Identifier: Q8N9F0
Protein name: N-acetylaspartate synthetase